MNXR119520: reaction in the MetaNetX namespace

Reaction: 2-oxoglutaramate (MNXM1091725) = 2-hydroxy-5-oxoproline (MNXM148623)
Mass and charge balanced.
Compounds:
- 2-oxoglutaramate (MNXM1091725; chebi:16769), C5H6NO4, charge -1, SMILES NC(=O)CCC(=O)C(=O)[O-]
- 2-hydroxy-5-oxoproline (MNXM148623; metacycM:CPD-16876), C5H6NO4, charge -1, SMILES O=C1CC[C@@](O)(C(=O)[O-])N1

The same reaction in each source database:
- MetaCyc RXN-15651: 2-oxoglutaramate => 2-hydroxy-5-oxoproline
- Rhea 57124: 2-oxoglutaramate = 2-hydroxy-5-oxoproline
- ModelSEED rxn43230: 2-Oxoglutaramate = 2-hydroxy-5-oxoproline
